Organism: Streptococcus pneumoniae serotype 4 (strain ATCC BAA-334 / TIGR4)

Sub-pathway: GMP from guanine
Step 1 of 1: Hypoxanthine-guanine phosphoribosyltransferase, gene hpt (SP_0012), UniProt Q97TC4, EC 2.4.2.8
  hypoxanthine + 5-phospho-alpha-D-ribose 1-diphosphate => IMP + diphosphate [RHEA:17973]
  guanine + 5-phospho-alpha-D-ribose 1-diphosphate => GMP + diphosphate [RHEA:25424]
  Cofactors: Mg(2+)
  Location: Cytoplasm
  Function: Purine salvage pathway enzyme that catalyzes the transfer of the ribosyl-5-phosphate group from 5-phospho-alpha-D-ribose 1-diphosphate (PRPP) to the N9 position of the 6-oxopurines hypoxanthine and guanine to form the corresponding ribonucleotides IMP (inosine 5'-monophosphate) and GMP (guanosine 5'-monophosphate), with the release of PPi.
  Evidence for the pathway: by similarity

Pathway: GMP biosynthesis via salvage pathway (purine metabolism) in Streptococcus pneumoniae serotype 4 (strain ATCC BAA-334 / TIGR4).
